Text mining of the figure suggests these Homo sapiens genes: LTB, LTA, VEGFA, FGF2, IL16, MMP9, VEGFC, E11S, ELL, CCL19, CCR7, CXCR3, CD44, CXCL9, CCL21

Caption: Lymphoma induced angiogenesis in LNs and participating immune cells. Top: The LN compartments represented under homeostatic conditions (left) and lymphoma-activated angiogenesis (right). Lymphoma growth is characterized by a strong LN volume expansion and blood vasculature growth. Remodeling of the stromal infrastructure involves an increase of the microvessel density (MVD), as effectuated by direct angiogenic stimulation through lymphoma B cells cells, but concomitantly also through reciprocal crosstalk of cells in the TME and recruited immune cells. Notably, the initiation of the angiogenic switch in lymphoma is independent from hypoxia-induced HIF1α pathway activation. Tumor polarized DCs (CEBP/βhigh) control the HEV differentiation status via LTα1β2 and LIGHT presentation; they release IL-1β and hereby take part in the blood vessel growth by inducing VEGF-A expression in FRCs. They also secrete the angiogenic factors VEGF-A and FGF2. B cells express LTα1β2, which exerts minor effects on HEVs, but a predominating stimulatory effect on FRCs. Expression of the chemokines CCL2, CXCL12, and MIF recruits additional immune cells into the LN. Regulatory T cells (Tregs), myeloid-derived suppressor cells (MDSCs), M2-polarized macrophages, neutrophils and mast cells are capable of producing the pro-angiogenic factors VEGF-A, VEGF-B, VEGF-C, MMP9, IL-8, IL-10, TGFβ, and FGF1/2. Bottom left: HEVs express PNAd, CCL21, and ICAM1 and thereby constitute the transmigration routes for lymphocytes under homeostatic conditions. Interaction of CD62L, CCR7, and LFA-1 on naïve lymphocytes with these HEV-associated surface receptors and chemokines initiates lymphocyte rolling, HEV wall adhesion and eventually, transmigration into the LN parenchyma. Bottom middle: Inflammatory vessels in reactive LNs recruit activated lymphocytes by CXCL9 secretion and replace the homeostatic receptors on endothelial cells with CD62P, CD63E, and VCAM1 that are interaction partners of leukocyte-expressed CD44, PSGL1, and VLA4. Bottom right: The lymphoma induced expansion of the blood vessel network favors the assembly of smaller anergic endothelium that is insufficiently equipped for lymphocyte extravasation.
Paper: Angiogenesis in Lymph Nodes Is a Critical Regulator of Immune Response and Lymphoma Growth. Lutz Menzel, et al. Front Immunol. 2020;11:591741. PMC7744479, F2
Pathway figure: Lymphoma induced angiogenesis in LNs and participating immune cells
